GMP synthesis in Arabidopsis thaliana
Subsystem of OptFlux repository model Arabidopsis_core_model, a genome-scale metabolic model of Arabidopsis thaliana. It holds 3 reactions and 5 genes.

reaction | equation | compartment | EC | gene rule | PMID
AMP deaminase | H+, proton + H2O, water + Adenosine 5-phosphate => Ammonia + Inosine 5-phosphate | cytosol | 3.5.4.6 | 2*(FAC1 [AT2G38280]) | -
IMP dehydrogenase | H2O, water + NAD+ + Inosine 5-phosphate => NADH + Xanthosine 5-phosphate | cytosol | 1.1.1.205 | AT1G79470 or AT1G16350 | -
GMP synthase | ATP + H2O, water + Glutamine + Xanthosine 5-phosphate => H+, proton + Diphosphate, Pyrophosphate + Adenosine 5-phosphate + Glutamate + Guanosine 5-phosphate | cytosol | 6.3.5.2 | AT1G63660 | -

Genes: 2*, FAC1, AT1G79470, AT1G16350, AT1G63660